Peptidoglycan biosynthesis in Rhizobium rhizogenes (strain K84 / ATCC BAA-868) (Agrobacterium radiobacter)

Class: Cell wall biogenesis

Member: Phospho-N-acetylmuramoyl-pentapeptide-transferase, gene mraY (Arad_3000), UniProt B9JH54, EC 2.7.8.13
  UDP-N-acetyl-alpha-D-muramoyl-L-alanyl-gamma-D-glutamyl-meso-2,6-diaminopimeloyl-D-alanyl-D-alanine + di-trans,octa-cis-undecaprenyl phosphate = di-trans,octa-cis-undecaprenyl diphospho-N-acetyl-alpha-D-muramoyl-L-alanyl-D-glutamyl-meso-2,6-diaminopimeloyl-D-alanyl-D-alanine + UMP [RHEA:28386]
  Cofactors: Mg(2+)
  Location: Cell inner membrane; Multi-pass membrane protein
  Function: Catalyzes the initial step of the lipid cycle reactions in the biosynthesis of the cell wall peptidoglycan: transfers peptidoglycan precursor phospho-MurNAc-pentapeptide from UDP-MurNAc-pentapeptide onto the lipid carrier undecaprenyl phosphate, yielding undecaprenyl-pyrophosphoryl-MurNAc-pentapeptide, known as lipid I.
  Evidence for the pathway: by sequence model
Member: UDP-N-acetylenolpyruvoylglucosamine reductase, gene murB (Arad_2994), UniProt B9JH49, EC 1.3.1.98
  UDP-N-acetyl-alpha-D-muramate + NADP(+) = UDP-N-acetyl-3-O-(1-carboxyvinyl)-alpha-D-glucosamine + NADPH + H(+) [RHEA:12248]
  Cofactors: FAD
  Location: Cytoplasm
  Evidence for the pathway: by sequence model
Member: UDP-N-acetylglucosamine--N-acetylmuramyl-(pentapeptide) pyrophosphoryl-undecaprenol N-acetylglucosamine transferase, gene murG (Arad_2996), UniProt B9JH51, EC 2.4.1.227
  di-trans,octa-cis-undecaprenyl diphospho-N-acetyl-alpha-D-muramoyl-L-alanyl-D-glutamyl-meso-2,6-diaminopimeloyl-D-alanyl-D-alanine + UDP-N-acetyl-alpha-D-glucosamine = di-trans,octa-cis-undecaprenyl diphospho-[N-acetyl-alpha-D-glucosaminyl-(1->4)]-N-acetyl-alpha-D-muramoyl-L-alanyl-D-glutamyl-meso-2,6-diaminopimeloyl-D-alanyl-D-alanine + UDP + H(+) [RHEA:31227]
  Location: Cell inner membrane; Peripheral membrane protein; Cytoplasmic side
  Function: Cell wall formation. Catalyzes the transfer of a GlcNAc subunit on undecaprenyl-pyrophosphoryl-MurNAc-pentapeptide (lipid intermediate I) to form undecaprenyl-pyrophosphoryl-MurNAc-(pentapeptide)GlcNAc (lipid intermediate II).
  Evidence for the pathway: by sequence model
